MNXR112636: R09199

Reaction: 4-Aminoanhydrochlortetracycline = 4-dedimethylamine-4-oxo-anhydro-7-Cl-tetracycline
Not balanced or not checked.

The same reaction in each source database:
- ModelSEED rxn16061 (R09199): 4-Dedimethylamine-4-oxo-anhydro-7-Cl-tetracycline = 4-Aminoanhydrochlortetracycline
